Organism: Homo sapiens

Ligands in cell-cell communication lists:
PTPN6 (Tyrosine-protein phosphatase non-receptor type 6): listed by CellTalkDB, Cellinker (via LIANA), LIANA consensus; PMID 15549731
FLT1 (Vascular endothelial growth factor receptor 1): listed by Cellinker (via LIANA)
SHP1: listed by LRdb; PMID 15549731

Receptor: CD300LF
Protein name: CMRF35-like molecule 1